L-arginine-NO-cGMP signalling pathway in pancreatitis
L-arginine-NO-cGMP signalling pathway in pancreatitis. Igor Buchwalow, et al. Sci Rep. 2013;3:1899. PMC3664897, Figure 5

NOS and sGC together with their targets and physiological responses in pancreas (vasorelaxation and secretion) are represented in green colour. Negative events activated under pathological conditions (up-regulation of arginase and PDE, VSMC proliferation and oxidative stress-induced superoxides with resulting cell and tissue injuries) are represented in red colour.

Text mining of the figure suggests these Homo sapiens genes: PDE8B, PDE3B, PDE9A, SGCB, PDE6B, PDE4A, PDE1B, PDE3A, PDE7A, PDE8A, PDE4B, PDE2A, PDE6C, NT5C2, PDE1C, PDE11A, NOS1, PDE10A, PDE1A, PDE4C, PDE6A, NOS3, PDE7B, PDE4D, NOS2
